Pathway figure: Signaling pathways downstream of Group I mGluR stimulation
Paper: Synaptic Plasticity, a Prominent Contributor to the Anxiety in Fragile X Syndrome. Tao Yang, et al. Neural Plast. 2016;2016:9353929. PMC4864533, F1
Possible Homo sapiens genes, matched automatically to the figure's text: TSC2, TSC1, RHEB, EIF4E

Caption: Signaling pathways downstream of Group I mGluR stimulation. There are three signaling pathways downstream of mGluR5 affecting translation: the typical PLC cascade reaction, the MEK-ERK-Mnk1, and the PI3K-mTOR pathway. Activation of mTOR is one of the primary triggers for the initiation translation via phosphorylation of 4E-BP and S6K. After stimulation of mGluR5, PI3K phosphorylates the membrane phospholipid PIP2, converting it to PIP3. PIP3 recruits Akt to the membrane and then Akt activates mTOR by inhibiting TSC. Subsequently, mTOR interacts with Raptor, which binds both 4E-BP and S6K. Phosphorylation of S6 and 4E-BP finally results in mRNA translation. ERK is a point of convergence of several signaling cascades. Several FMRP target mRNAs (PP2A and PI3K) are members of second messenger cascades converging on ERK. ERK phosphorylation is regulated by phosphatases such as PP2A. In fmr1-KO mice, PP2A is overactivated after mGluR5 stimulation, causing the rapid deactivation of ERK. The Ca2+ stored by IP3 release leads to activation of Ca2+-calmodulin (CaM) dependent pathways, including AC1-cAMP dependent protein kinase (PKA) and CaMKIV, which were stimulated by CaM and then phosphorylate CREB. Phosphorylated CREB initiates the CREB-dependent transcription of fmr1 gene and upregulates FMRP. MEK, mitogen-activated protein kinase kinase; ERK, extracellular signal regulated kinase; Mnk1, mitogen-activated protein kinase interacting serine/threonine kinase 1; PI3K, phosphoinositide-3 kinase; 4E-BP, 4E-binding protein; S6K, S6 kinase; PIP2, phosphatidylinositol 4,5-bisphosphate; PIP3, phosphatidylinositol (3,4,5)-trisphosphate; TSC, tuberous sclerosis complex; GAP, GTPase-activating protein.
